# GALNT7
Organism: Homo sapiens

Complexes listed under this subunit:
- GALNT7 x6 [PDB; PDB:6iwq, PDB:6iwr]